Tetracenomycin F1 <=> Tetracenomycin F1 methylester
KEGG reaction R06706

[Equation]
Tetracenomycin F1 <=> Tetracenomycin F1 methylester

[Compounds]
* Tetracenomycin F1 (C12367, C20H14O7)
* Tetracenomycin F1 methylester (C12373, C21H16O7)

[Substrate-product pairs]
* Tetracenomycin F1 / Tetracenomycin F1 methylester (RC00460)

[Pathways]
* Biosynthesis of type II polyketide products (map01057)
